# Prazosin Action Pathway (SMP0125086, PW126621)

Organism: Homo sapiens
Category: Metabolite Pathway / Drug Action

## Description
Prazosin is an alpha-blocker that causes a decrease in total peripheral resistance and is used to treat hypertension. This drug is indicated for the treatment of hypertension (high blood pressure). Prazosin can be given alone or given with other blood pressure-lowering drugs, including diuretics or beta-adrenergic blocking agents. Alpha-adrenergic receptors are essential for the regulation of blood pressure in humans. Two types of alpha receptors, alpha 1 and alpha 2, both play a role in regulating blood pressure. Alpha-1 receptors are postsynaptic (located after the nerve junction, or space between a nerve fiber and target tissue). In this case, the target tissue is the vascular smooth muscle. Activation of the alpha-1 receptor activates the Gq signaling cascade, which activates phospholipase C. Phospholipase C converts phosphatidylinositol 4,5-bisphosphate to diacylglycerol and inositol 1,4,5-trisphosphate (IP3). IP3 activates the IP3 receptor on the sarcoplasmic reticulum, leading to calcium influx into the cytosol from the sarcoplasmic reticulum. Calcium binds to calmodulin and activates myosin light chain kinase. Myosin light chain kinase is responsicle for phosphorylating myosin light chain. Phosphorylated myosin light chain binds to actin and causes muscle contraction. Prazosin inhibits the postsynaptic alpha-1 adrenoceptors. This inhibition blocks the vasoconstricting (narrowing) effect of catecholamines (epinephrine and norepinephrine) on the vessels, leading to peripheral blood vessel dilation. Common side effects of prazosin include dizziness, headache, drowsiness, lack of energy, weakness, palpitations and nausea.

## Proteins
Myosin light chain kinase, smooth muscle (MYLK, Q15746); Alpha-1A adrenergic receptor (ADRA1A, P35348); Inositol 1,4,5-trisphosphate receptor type 1 (ITPR1, Q14643); Actin, cytoplasmic 1 (ACTB, P60709); Myosin light chain 3 (MYL3, P08590); 1-phosphatidylinositol 4,5-bisphosphate phosphodiesterase beta-1 (PLCB1, Q9NQ66); Calmodulin-1 (CALM1, P0DP23); Serine/threonine-protein phosphatase PP1-beta catalytic subunit (PPP1CB, P62140)

## Compounds and other labels in the diagram
Calcium; diacylglycerol; Inositol 1,4,5-trisphosphate; Magnesium; Manganese; Phosphatidylinositol 4,5-bisphosphate; Prazosin

## References
PMID 32310419, PMID 16504084, PMID 10198165, PMID 8575746, PMID 9160829, PMID 3417683, PMID 3357795, PMID 2789520, PMID 6385987, PMID 7925473, PMID 12508121, PMID 6322116, PMID 2994062, PMID 1734024, PMID 8396931, PMID 8024574